Disease: Primary bile acid malabsorption
KEGG disease H01016
Category: Digestive system disease

This disease occurs when there is impaired absorption of bile acids in the terminal ileum. In patients with terminal ileal resection or impaired terminal ileal function, bile acids are not reabsorbed and excess colonic bile acids cause diarrhea. Excess colonic bile acids can be seen in patients with a histological normal terminal ileum and this has been called primary bile acid malabsorption (PBAM).

## Genes
* (PBAM1) SLC10A2 (solute carrier family 10 member 2)
* (PBAM2) SLC51B (SLC51 subunit beta)

## Pathways
* Bile secretion (hsa04976)

## Classification
* Human diseases > Digestive system diseases > Gastrointestinal diseases
* Human diseases in ICD-11 classification > 13 Diseases of the digestive system > Diseases of small intestine > DA96  Intestinal malabsorption or protein-losing enteropathy

## Comment
* FGF19, produced in the ileum in response to bile acid absorption, regulates hepatic bile acid synthesis.

## Cross-references
* ICD-11: DA96.02
* MeSH: C567652
* OMIM: 613291 619481

## References
* Walters JR et al. A new mechanism for bile acid diarrhea: defective feedback inhibition of bile acid biosynthesis. Clin Gastroenterol Hepatol 7:1189-94 (2009) PMID:19426836 [description]
* Oelkers P et al. Primary bile acid malabsorption caused by mutations in the ileal sodium-dependent bile acid transporter gene (SLC10A2). J Clin Invest 99:1880-7 (1997) PMID:9109432 [SLC10A2]
* Sultan M et al. Organic solute transporter-beta (SLC51B) deficiency in two brothers with congenital diarrhea and features of cholestasis. Hepatology 68:590-598 (2018) PMID:28898457 [SLC51B]
